Organism: Plasmodium vivax (strain Salvador I)

Sub-pathway: protein N(6)-(lipoyl)lysine from octanoyl-[acyl-carrier-protein]
Step 2 of 2: Lipoyl synthase, apicoplast, gene lipA, UniProt A5K883, EC 2.8.1.8
  [[Fe-S] cluster scaffold protein carrying a second [4Fe-4S](2+) cluster] + N(6)-octanoyl-L-lysyl-[protein] + 2 oxidized [2Fe-2S]-[ferredoxin] + 2 S-adenosyl-L-methionine + 4 H(+) = [[Fe-S] cluster scaffold protein] + N(6)-[(R)-dihydrolipoyl]-L-lysyl-[protein] + 4 Fe(3+) + 2 hydrogen sulfide + 2 5'-deoxyadenosine + 2 L-methionine + 2 reduced [2Fe-2S]-[ferredoxin] [RHEA:16585]
  Cofactors: [4Fe-4S] cluster
  Location: Plastid, apicoplast
  Function: Catalyzes the radical-mediated insertion of two sulfur atoms into the C-6 and C-8 positions of the octanoyl moiety bound to the lipoyl domains of lipoate-dependent enzymes, thereby converting the octanoylated domains into lipoylated derivatives.
  Evidence for the pathway: by sequence model

Pathway: protein lipoylation via endogenous pathway (protein modification) in Plasmodium vivax (strain Salvador I).
